marliolide
Homo sapiens, Comparative Toxicogenomics Database, MeSH C000626884

Marliolide results in increased expression of protein:
- HMOX1, NQO1 (PMID 31319135)

Marliolide results in increased expression of mRNA:
- HMOX1 (PMID 31319135)

Interactions in context:
- NFE2L2 protein affects the reaction [marliolide results in increased expression of HMOX1 mRNA] (PMID 31319135)
- NFE2L2 protein affects the reaction [marliolide results in increased expression of HMOX1 protein] (PMID 31319135)
- NFE2L2 protein affects the reaction [marliolide results in increased expression of NQO1 protein] (PMID 31319135)

Effects on cell and tissue processes:
- marliolide affects the reaction [NFE2L2 protein affects the reaction [Vitamin K 3 results in decreased cellular metabolic process]], in Keratinocytes, Cell Line, Transformed (PMID 31319135)
- marliolide affects the reaction [NFE2L2 protein affects the reaction [Vitamin K 3 results in decreased cellular metabolic process]], in Foreskin, Cell Line, Transformed (PMID 31319135)
- marliolide inhibits the reaction [Vitamin K 3 results in decreased cellular metabolic process], in Keratinocytes, Cell Line, Transformed (PMID 31319135)
- marliolide inhibits the reaction [Vitamin K 3 results in decreased cellular metabolic process], in Foreskin, Cell Line, Transformed (PMID 31319135)
- marliolide inhibits the reaction [Vitamin K 3 results in increased reactive oxygen species biosynthetic process], in Keratinocytes, Cell Line, Transformed (PMID 31319135)
- NFE2L2 protein affects the reaction [marliolide inhibits the reaction [Vitamin K 3 results in increased reactive oxygen species biosynthetic process]], in Keratinocytes, Cell Line, Transformed (PMID 31319135)
